hinokinin biosynthesis

Organisms with evidence: Podophyllum peltatum, Sinopodophyllum hexandrum
Source: PlantCyc 17.0

Identifier: PWY-7630
Pathway class: Lignan Biosynthesis
Linked pathways: (-)-matairesinol -> matairesinol biosynthesis
Expected taxonomic range: Magnoliopsida
References: PMID 23161544, 18570470, 15366838

Summary:
(-)-Pluviatolide is an intermediate in the biosynthesis of podophyllotoxin, an important precursor for the synthesis of semi-synthetic anticancer drugs [PMID 23161544, 26359402]. (-)-Pluviatolide was reported as a branch point that is also involved in the formation of other lignans such as hinokinin [PMID 18489708, 25232707]. Hinokinin is a constituent of heartwood, and contributes to the vitality of trees by providing resistance against pathogenic attacks. In addition, hinokinin has shown nematostatic activity against potato cyst nematodes [PMID 24242108, 7843329], trypanocidal activity with potential for the treatment of leishmaniasis and Chagas disease [PMID 24548158, 25232707], and antispasmodic activity [PMID 18570470]. In addition, it competitively inhibited the human matrix metalloproteinase 7 (matrilysin), which makes it a candidate for the development of selective inhibitors for matrix metalloproteinases [PMID 15366838]. The availability of podophyllotoxin and related lignans from natural resources is rather limited which makes the exploration of the underlying pathway(s) a high priority. Genes encoding for cytochrome P450s catalyzing the methylenedioxy bridge formation in (-)-matairesinol yielding (-)-pluviatolide have been cloned and characterized from Sinopodophyllum hexandrum and Podophyllum peltatum [PMID 23161544]. However, the enzyme(s) that convert the latter to hinokinin are still unknown.

Reaction steps:
1. (-)-matairesinol + a reduced [NADPH-hemoprotein reductase] + dioxygen => (-)-pluviatolide + an oxidized [NADPH-hemoprotein reductase] + H2O (EC 1.14.19.72; RXN-16360)
   enzyme: pluviatolide synthase [Podophyllum peltatum], encoded by CYP719A24; evidence: PMID 23161544, 26359402. Note: The CYP719A24 gene of Podophyllum peltatum encodes a cytochrome P450 that catalyzes the formation of the methylenedioxy bridge in (-)-pluviatolide. The gene was cloned, recombinantly expressed in Saccharomyces cerevisiae, and characterized biochemically. The recombinant protein catalyzed the methylenedioxy bridge formation in (-)-matairesinol exclusively, forming (-)-pluviatolide, and was thus named pluviatolide synthase. This reaction is an intermediary step in the formation of podophyllotoxin.
   enzyme: pluviatolide synthase [Sinopodophyllum hexandrum], encoded by CYP719A23; evidence: PMID 23161544, 26359402. Note: The CYP719A23 gene of Sinopodophyllum hexandrum encodes a cytochrome P450 that catalyzes the formation of the methylenedioxy bridge in (-)-pluviatolide. The gene was cloned, recombinantly expressed in Saccharomyces cerevisiae, and characterized biochemically. The recombinant protein catalyzed the methylenedioxy bridge formation in (-)-matairesinol exclusively, forming (-)-pluviatolide, and was thus named pluviatolide synthase. This reaction is an intermediary step in the formation of podophyllotoxin.
2. (-)-pluviatolide + a reduced [NADPH-hemoprotein reductase] + dioxygen => hinokinin + an oxidized [NADPH-hemoprotein reductase] + H2O (EC 1.14.19; RXN-16362)
   no enzyme is linked to this step in the database

Genes (2): CYP719A24, CYP719A23
